MNXR167137: gibberellin A9 O-methyltransferase

Reaction: S-adenosyl-L-homocysteine (MNXM1102167) + O-methyl gibberellin A34 (MNXM18056) = gibberellin A34 (MNXM1106113) + S-adenosyl-L-methionine (MNXM1363767)
Mass and charge balanced.
Compounds:
- S-adenosyl-L-homocysteine (MNXM1102167; chebi:57856), C14H20N6O5S, charge 0, SMILES NC1=NC=NC2=C1N=CN2[C@@H]1O[C@H](CSCC[C@H]([NH3+])C(=O)[O-])[C@@H](O)[C@H]1O
- O-methyl gibberellin A34 (MNXM18056; chebi:73260), C20H26O6, charge 0, SMILES C=C1C[C@]23C[C@H]1CC[C@H]2[C@@]12C[C@H](O)[C@H](O)[C@@](C)(C(=O)O1)[C@H]2[C@@H]3C(=O)OC
- gibberellin A34 (MNXM1106113; chebi:73258), C19H23O6, charge -1, SMILES C=C1C[C@]23C[C@H]1CC[C@H]2[C@@]12C[C@H](O)[C@H](O)[C@@](C)(C(=O)O1)[C@H]2[C@@H]3C(=O)[O-]
- S-adenosyl-L-methionine (MNXM1363767; chebi:59789), C15H23N6O5S, charge 1, SMILES C[S+](CC[C@H]([NH3+])C(=O)[O-])C[C@H]1O[C@@H](N2C=NC3=C2N=CN=C3N)[C@H](O)[C@@H]1O
EC numbers: 2.1.1.275 (gibberellin A9 O-methyltransferase); 2.1.1.276 (gibberellin A4 carboxyl methyltransferase)

The same reaction in each source database:
- Rhea 36127: gibberellin A34 + S-adenosyl-L-methionine = O-methyl gibberellin A34 + S-adenosyl-L-homocysteine
